# CD4
Class: protein
Family: CD molecules
Genes: human CD4; mouse Cd4; rat Cd4

Ligands:
- Endogenous: IL-16 [IL16] (agonist; human; PMID 7910967)
- Approved drug: ibalizumab (antibody, binding, selective; human; PMID 1380539)
- tregalizumab (antibody, binding, selective; human)